2-acetylphenothiazine
Homo sapiens, Comparative Toxicogenomics Database, MeSH C584787

Interactions in context:
- 2-acetylphenothiazine inhibits the reaction [torcetrapib results in increased expression of CYP11B2 mRNA] (PMID 25617244)
- 2-acetylphenothiazine inhibits the reaction [torcetrapib results in increased expression of NR3C1 mRNA] (PMID 25617244)
- 2-acetylphenothiazine inhibits the reaction [anacetrapib results in increased expression of NR3C2 mRNA] (PMID 25617244)
- 2-acetylphenothiazine inhibits the reaction [torcetrapib results in increased expression of NR3C2 mRNA] (PMID 25617244)
- 2-acetylphenothiazine inhibits the reaction [torcetrapib results in increased expression of PPARG mRNA] (PMID 25617244)
- 2-acetylphenothiazine inhibits the reaction [torcetrapib results in increased expression of STAR mRNA] (PMID 25617244)

Effects on cell and tissue processes:
- 2-acetylphenothiazine inhibits the reaction [Panobinostat promotes the reaction [Resveratrol results in increased apoptotic process]], in U937 Cells (PMID 22923501)
- 2-acetylphenothiazine inhibits the reaction [Vorinostat promotes the reaction [Resveratrol results in increased apoptotic process]], in U937 Cells (PMID 22923501)
- 2-acetylphenothiazine inhibits the reaction [anacetrapib results in increased positive regulation of aldosterone biosynthetic process], in Adipocytes, Cell Line (PMID 25617244)
- 2-acetylphenothiazine inhibits the reaction [dalcetrapib results in increased positive regulation of aldosterone biosynthetic process], in Adipocytes, Cell Line (PMID 25617244)
- 2-acetylphenothiazine inhibits the reaction [torcetrapib results in increased positive regulation of aldosterone biosynthetic process], in Adipocytes, Cell Line (PMID 25617244)
